LBT 613
Homo sapiens, Comparative Toxicogenomics Database, MeSH C514877

Interactions in context:
- LBT 613 inhibits the reaction [Particulate Matter affects the localization of MAPK1 protein modified form] (PMID 19337515)
- LBT 613 inhibits the reaction [Particulate Matter affects the localization of MAPK3 protein modified form] (PMID 19337515)
- LBT 613 inhibits the reaction [Particulate Matter results in increased expression of MMP1 mRNA polymorphism] (PMID 19337515)
- LBT 613 inhibits the reaction [Particulate Matter results in increased secretion of MMP1 protein] (PMID 19337515)
